Porphyrin and chlorophyll metabolism in Yarrowia lipolytica CLIB122
Subsystem of OptFlux repository model iYali4, a genome-scale metabolic model of Yarrowia lipolytica CLIB122. It holds 13 reactions and 14 genes.

- 2 5-aminolevulinate_C5H9NO3 → H+_p+1 + 2 H2O_H2O + porphobilinogen_C10H14N2O4 in the cytoplasm. porphobilinogen synthase (EC 4.2.1.24), encoded by YALI0F20790g.
- 2 H+_p+1 + oxygen_O2 + coproporphyrinogen III_C36H40N4O8 → 2 H2O_H2O + 2 carbon dioxide_CO2 + protoporphyrinogen_C34H40N4O4 in the cytoplasm. coproporphyrinogen oxidase (O2 required) (EC 1.3.3.3), encoded by YALI0E29975g.
- H2O_H2O + 4 porphobilinogen_C10H14N2O4 → 4 ammonium_H3N + preuroporphyrinogen_C40H38N4O17 in the cytoplasm. hydroxymethylbilane synthase (EC 2.5.1.61), encoded by YALI0F26609g.
- preuroporphyrinogen_C40H38N4O17 → H2O_H2O + uroporphyrinogen III_C40H44N4O16 in the cytoplasm. uroporphyrinogen-III synthase (EC 4.2.1.75), encoded by YALI0F09449g.
- 4 H+_p+1 + uroporphyrinogen III_C40H44N4O16 → 4 carbon dioxide_CO2 + coproporphyrinogen III_C36H40N4O8 in the cytoplasm. uroporphyrinogen decarboxylase (uroporphyrinogen III) (EC 4.1.1.37), encoded by YALI0C01716g.
- 2 S-adenosyl-L-methionine_C15H22N6O5S + uroporphyrinogen III_C40H44N4O16 → H+_p+1 + 2 S-adenosyl-L-homocysteine_C14H20N6O5S + precorrin-2_C42H41N4O16 in the cytoplasm. uroporphyrinogen methyltransferase (EC 2.1.1.107), encoded by YALI0A01133g.
- NAD_C21H27N7O14P2 + precorrin-2_C42H41N4O16 → H+_p+1 + NADH_C21H29N7O14P2 + sirohydrochlorin_C42H46N4O16 in the cytoplasm. sirohydrochlorin dehydrogenase (EC 1.3.1.76), encoded by YALI0E11385g.
- sirohydrochlorin_C42H46N4O16 + iron_Fe → 3 H+_p+1 + siroheme in the cytoplasm. sirohydrochlorin ferrochetalase (EC 4.99.1.4), encoded by YALI0E11385g.
- 3 oxygen_O2 + 2 protoporphyrinogen_C34H40N4O4 → 6 H2O_H2O + 2 protoporphyrin_C34H34N4O4 in the mitochondrion. protoporphyrinogen oxidase (EC 1.3.3.4), encoded by YALI0D23331g.
- H2O_H2O + ferroheme b_C34H30FeN4O4 + farnesyl diphosphate_C15H25O7P2 → diphosphate_H4O7P2 + heme o_C49H58FeN4O5 in the mitochondrion. Heme O synthase (EC 2.5.1.-), encoded by YALI0F23727g.
- NADH_C21H29N7O14P2 + oxygen_O2 + heme o_C49H58FeN4O5 → H2O_H2O + NAD_C21H27N7O14P2 + heme a_C49H56FeN4O6 in the mitochondrion. heme O monooxygenase, encoded by YALI0B14839g and YALI0F24651g and YALI0B02222g.
- iron_Fe + protoporphyrin_C34H34N4O4 → 2 H+_p+1 + ferroheme b_C34H30FeN4O4 in the mitochondrion. ferrochelatase (EC 4.99.1.1), encoded by YALI0F19470g.
- H+_p+1 + L-glycine_C2H5NO2 + succinyl-CoA_C25H40N7O19P3S → carbon dioxide_CO2 + coenzyme A_C21H36N7O16P3S + 5-aminolevulinate_C5H9NO3 in the mitochondrion. 5-aminolevulinate synthase (EC 2.3.1.37), encoded by YALI0C06083g.

Genes: YALI0C06083g, YALI0E29975g, YALI0F19470g, YALI0B14839g, YALI0F24651g, YALI0B02222g, YALI0F23727g, YALI0F26609g, YALI0F20790g, YALI0D23331g, YALI0E11385g, YALI0C01716g, YALI0A01133g, YALI0F09449g